Reaction: NADH + H+ + O2 + Phenylacetic acid <-> NAD+ + H2O + 2-Hydroxyphenylacetate (SABIO-RK)